References for The Anion Channel-forming Bestrophin (Bestrophin) Family (TC 1.A.46)
============================================================

Adler, L., C.S. Lau, K.M. Shaikh, K.A. van Maldegem, A.L. Payne-Dwyer, C. Lefoulon, P. Girr, N. Atkinson, J. Barrett, T.Z. Emrich-Mills, E. Dukic, M.R. Blatt, M.C. Leake, G. Peltier, C. Spetea, A. Burlacot, A.J. McCormick, L.C.M. Mackinder, and C.E. Walker. (2023). The role of BST4 in the pyrenoid of. bioRxiv.
Bharill, S., Z. Fu, R. Palty, and E.Y. Isacoff. (2014). Stoichiometry and specific assembly of Best ion channels. Proc. Natl. Acad. Sci. USA 111: 6491-6496.
Burgess, R., I.D. Millar, B.P. Leroy, J.E. Urquhart, I.M. Fearon, E. De Baere, P.D. Brown, A.G. Robson, G.A. Wright, P. Kestelyn, G.E. Holder, A.R. Webster, F.D. Manson, and G.C. Black. (2008). Biallelic mutation of BEST1 causes a distinct retinopathy in humans. Am. J. Hum. Genet. 82: 19-31.
Carter, D.A., M.J. Smart, W.V. Letton, C.M. Ramsden, B. Nommiste, L.L. Chen, K. Fynes, M.N. Muthiah, P. Goh, A. Lane, M.B. Powner, A.R. Webster, L. da Cruz, A.T. Moore, P.J. Coffey, and A.F. Carr. (2016). Mislocalisation of BEST1 in iPSC-derived retinal pigment epithelial cells from a family with autosomal dominant vitreoretinochoroidopathy (ADVIRC). Sci Rep 6: 33792.
Chen, C.J., S. Kaufman, K. Packo, H. Stöhr, B.H. Weber, and M.F. Goldberg. (2016). Long-Term Macular Changes in the First Proband of Autosomal Dominant Vitreoretinochoroidopathy (ADVIRC) Due to a Newly Identified Mutation in BEST1. Ophthalmic Genet 37: 102-108.
Chibani, Z., I.Z. Abid, A. Molbaek, P. Söderkvist, J. Feki, and M. Hmani-Aifa. (2019). Novel BEST1 gene mutations associated with two different forms of macular dystrophy in Tunisian families. Clin Exp Ophthalmol 47: 1063-1073.
Dobson, L., A. Zeke, and G.E. Tusnády. (2021). PolarProtPred: Predicting apical and basolateral localization of transmembrane proteins using putative short linear motifs and deep learning. Bioinformatics. [Epub: Ahead of Print]
Elverson, K., S. Freeman, F. Manson, and J. Warwicker. (2023). Computational Investigation of Mechanisms for pH Modulation of Human Chloride Channels. Molecules 28:.
Hagen, A.R., R.D. Barabote, and M.H. Saier. (2005). The bestrophin family of anion channels: identification of prokaryotic homologues. Mol. Membr. Biol. 22: 291-302.
Herdean, A., E. Teardo, A.K. Nilsson, B.E. Pfeil, O.N. Johansson, R. Ünnep, G. Nagy, O. Zsiros, S. Dana, K. Solymosi, G. Garab, I. Szabó, C. Spetea, and B. Lundin. (2016). A voltage-dependent chloride channel fine-tunes photosynthesis in plants. Nat Commun 7: 11654.
Ito, G., R. Okamoto, T. Murano, H. Shimizu, S. Fujii, T. Nakata, T. Mizutani, S. Yui, J. Akiyama-Morio, Y. Nemoto, E. Okada, A. Araki, K. Ohtsuka, K. Tsuchiya, T. Nakamura, and M. Watanabe. (2013). Lineage-specific expression of bestrophin-2 and bestrophin-4 in human intestinal epithelial cells. PLoS One 8: e79693.
Kajii, T.S., A. Oka, F. Saito, J. Mitsui, and J. Iida. (2019). Whole-exome sequencing in a Japanese pedigree implicates a rare non-synonymous single-nucleotide variant in BEST3 as a candidate for mandibular prognathism. Bone 122: 193-198.
Kane Dickson, V., L. Pedi, and S.B. Long. (2014). Structure and insights into the function of a Ca2+-activated Cl- channel. Nature 516: 213-218.
Kim, K.W., J. Hwang, D.H. Kim, H. Park, and H.H. Lim. (2023). Cytosolic domain regulates the calcium sensitivity and surface expression of BEST1 channels in the HEK293 cells. BMB Rep. [Epub: Ahead of Print]
Lee, W.K., P.K. Chakraborty, E. Roussa, N.A. Wolff, and F. Thévenod. (2012). ERK1/2-dependent bestrophin-3 expression prevents ER-stress-induced cell death in renal epithelial cells by reducing CHOP. Biochim. Biophys. Acta. 1823: 1864-1876.
Li, J.X., L.R. Meng, B.K. Hou, X.L. Hao, D.J. Wang, L.H. Qu, Z.H. Li, L. Zhang, and X. Jin. (2024). Detection of Novel BEST1 Variations in Autosomal Recessive Bestrophinopathy Using Third-generation Sequencing. Curr Med Sci 44: 419-425.
Mladenov, N., S.D. Petrova, K. Mladenova, D. Bozhinova, V. Moskova-Doumanova, T. Topouzova-Hristova, P. Videv, R. Veleva, A. Kostadinova, G. Staneva, T.D. Andreeva, and J.A. Doumanov. (2020). Miscibility of hBest1 and sphingomyelin in surface films - A prerequisite for interaction with membrane domains. Colloids Surf B Biointerfaces 189: 110893. [Epub: Ahead of Print]
Mladenova, K., S.D. Petrova, T.D. Andreeva, V. Moskova-Doumanova, T. Topouzova-Hristova, Y. Kalvachev, K. Balashev, S.S. Bhattacharya, C. Chakarova, Z. Lalchev, and J.A. Doumanov. (2016). Effects of Ca2+ ions on bestrophin-1 surface films. Colloids Surf B Biointerfaces 149: 226-232. [Epub: Ahead of Print]
O'Driscoll, K.E., W.J. Hatton, H.R. Burkin, N. Leblanc, and F.C. Britton. (2008). Expression, localization, and functional properties of Bestrophin 3 channel isolated from mouse heart. Am. J. Physiol. Cell Physiol. 295: C1610-1624.
Owji, A.P., J. Dong, A. Kittredge, J. Wang, Y. Zhang, and T. Yang. (2024). Neurotransmitter-bound bestrophin channel structures reveal small molecule drug targeting sites for disease treatment. Nat Commun 15: 10766.
Owji, A.P., Q. Zhao, C. Ji, A. Kittredge, A. Hopiavuori, Z. Fu, N. Ward, O.B. Clarke, Y. Shen, Y. Zhang, W.A. Hendrickson, and T. Yang. (2020). Structural and functional characterization of the bestrophin-2 anion channel. Nat Struct Mol Biol 27: 382-391.
Pant, S., S.W. Tam, and S.B. Long. (2025). The pentameric chloride channel BEST1 is activated by extracellular GABA. Proc. Natl. Acad. Sci. USA 122: e2424474122.
Petrukhin, K., M.J. Koisti, B. Bakall, W. Li, G. Xie, T. Marknell, O. Sandgren, K. Forsman, G. Holmgren, S. Andreasson, M. Vujic, A.A. Bergen, V. McGarty-Dugan, D. Figueroa, C.P. Austin, M.L. Metzker, C.T. Caskey, and C. Wadelius. (1998). Identification of the gene responsible for Best macular dystrophy. Nat. Genet. 19: 241-247.
Qu, Z. and H.C. Hartzell. (2008). Bestrophin Cl- channels are highly permeable to HCO3-. Am. J. Physiol. Cell Physiol. 294: C1371-1377.
Qu, Z., W. Cheng, Y. Cui, Y. Cui, and J. Zheng. (2009). Human disease-causing mutations disrupt an N-C-terminal interaction and channel function of bestrophin 1. J. Biol. Chem. 284: 16473-16481.
Qu, Z., Y. Cui, and C. Hartzell. (2006). A short motif in the C-terminus of mouse bestrophin 3 [corrected] inhibits its activation as a Cl channel. FEBS Lett. 580: 2141-2146.
Roberts, S.K., J. Milnes, and M. Caddick. (2011). Characterisation of AnBEST1, a functional anion channel in the plasma membrane of the filamentous fungus, Aspergillus nidulans. Fungal Genet Biol 48: 928-938.
Stöhr, H., V. Milenkowic, and B.H. Weber. (2005). [VMD2 and its role in Best''s disease and other retinopathies]. Ophthalmologe 102: 116-121.
Stotz, S.C. and D.E. Clapham. (2012). Anion-sensitive fluorophore identifies the Drosophila swell-activated chloride channel in a genome-wide RNA interference screen. PLoS One 7: e46865.
Sun, H., T. Tsunenari, K.-W. Yau, and J. Nathans. (2002). The vitelliform macular dystrophy protein defines a new family of chloride channels. Proc. Natl. Acad. Sci. USA 99: 4008-4013.
Tsunenari, T., H. Sun, J. Williams, H. Cahill, P. Smallwood, K.W. Yau, and J. Nathans. (2003). Structure-function analysis of the bestrophin family of anion channels. J. Biol. Chem. 278: 41114-41125.
Videv, P., K. Mladenova, T.D. Andreeva, J.H. Park, V. Moskova-Doumanova, S.D. Petrova, and J.A. Doumanov. (2022). Cholesterol Alters the Phase Separation in Model Membranes Containing hBest1. Molecules 27:.
Videv, P., N. Mladenov, T. Andreeva, K. Mladenova, V. Moskova-Doumanova, G. Nikolaev, S.D. Petrova, and J.A. Doumanov. (2021). Condensing Effect of Cholesterol on hBest1/POPC and hBest1/SM Langmuir Monolayers. Membranes (Basel) 11:.
Wang, X., G. Zhang, C. Zhu, L. Lin, Z. Zhao, X. Yu, G. Liu, H. Zhang, Q. Li, W. Dong, and J. Wang. (2019). Vitamin C Prevents Hydrocortisone-Induced Injury in HMEC-1 through Promoting Bestrophin-3 Expression. Nutr Cancer 71: 852-860.
Woo, D.H., K.S. Han, J.W. Shim, B.E. Yoon, E. Kim, J.Y. Bae, S.J. Oh, E.M. Hwang, A.D. Marmorstein, Y.C. Bae, J.Y. Park, and C.J. Lee. (2012). TREK-1 and Best1 channels mediate fast and slow glutamate release in astrocytes upon GPCR activation. Cell 151: 25-40.
Xiao, Q., A. Prussia, K. Yu, Y.Y. Cui, and H.C. Hartzell. (2008). Regulation of bestrophin Cl channels by calcium: role of the C terminus. J Gen Physiol 132: 681-692.
Xiao, Q., K. Yu, Y.Y. Cui, and H.C. Hartzell. (2009). Dysregulation of human bestrophin-1 by ceramide-induced dephosphorylation. J. Physiol. 587: 4379-4391.
Yang, T., Q. Liu, B. Kloss, R. Bruni, R.C. Kalathur, Y. Guo, E. Kloppmann, B. Rost, H.M. Colecraft, and W.A. Hendrickson. (2014). Structure and selectivity in bestrophin ion channels. Science 346: 355-359.
Yu, K., Q. Xiao, G. Cui, A. Lee, and H.C. Hartzell. (2008). The best disease-linked Cl- channel hBest1 regulates Ca V 1 (L-type) Ca2+ channels via src-homology-binding domains. J. Neurosci. 28: 5660-5670.
Yu, K., Y. Cui, and H.C. Hartzell. (2006). The bestrophin mutation A243V, linked to adult-onset vitelliform macular dystrophy, impairs its chloride channel function. Invest Ophthalmol Vis Sci 47: 4956-4961.